SLC16A6 (solute carrier family 16, member 6 (monocarboxylic acid transporter 7))
Signalling relations curated in SPIKE. Organism: Homo sapiens.

Upstream: MYC inhibits (-) SLC16A6 by transcription regulation. MYC putative target genes [Zeller 2006, PMID 17093053]